MNXR104479: Sphingosylphosphorylcholine (homo sapiens) exchange

Reaction: sphing-4-enine-phosphocholine (MNXM1104253) [side 1] = sphing-4-enine-phosphocholine (MNXM1104253) [side 2]
Mass and charge balanced. Transport between compartments.
Compounds:
- sphing-4-enine-phosphocholine (MNXM1104253; chebi:58906), C23H50N2O5P, charge 1, SMILES CCCCCCCCCCCCC/C=C/[C@@H](O)[C@@H]([NH3+])COP(=O)([O-])OCC[N+](C)(C)C

The same reaction in each source database:
- BiGG EX_spc_hs_e (Sphingosylphosphorylcholine (homo sapiens) exchange): Sphingosylphosphorylcholine (homo sapiens) [model boundary] = Sphingosylphosphorylcholine (homo sapiens) [extracellular]
- BiGG SPC_HSt (Sphingosylphosphorylcholine transport (diffusion)): Sphingosylphosphorylcholine (homo sapiens) [extracellular] = Sphingosylphosphorylcholine (homo sapiens) [cytosol]
- VMH SPC_HSt: sphingosylphosphorylcholine [cytosol] => sphingosylphosphorylcholine [extracellular]
